MNXR192991: reaction in the MetaNetX namespace

Reaction: S-adenosyl-L-homocysteine (MNXM1102167) + MMFT-2 (MNXM1132281) + H(+) (MNXM1) = MFT-2 (MNXM1132280) + S-adenosyl-L-methionine (MNXM1363767)
Mass and charge balanced.
Compounds:
- S-adenosyl-L-homocysteine (MNXM1102167; chebi:57856), C14H20N6O5S, charge 0, SMILES NC1=NC=NC2=C1N=CN2[C@@H]1O[C@H](CSCC[C@H]([NH3+])C(=O)[O-])[C@@H](O)[C@H]1O
- MMFT-2 (MNXM1132281; metacycM:CPD-22889), C26H37NO13, charge 0, SMILES CO[C@H]1[C@H](O[C@H]2[C@H](O)[C@@H](O)[C@H](OC3=CC=C(CC4NC(=O)C(=O)C4(C)C)C=C3)O[C@@H]2CO)O[C@H](CO)[C@@H](O)[C@@H]1O
- H(+) (MNXM1; mnx:PROTON), H, charge 1, SMILES [H+]
- MFT-2 (MNXM1132280; metacycM:CPD-22888), C25H35NO13, charge 0, SMILES CC1(C)C(=O)C(=O)NC1CC1=CC=C(O[C@@H]2O[C@H](CO)[C@@H](O[C@@H]3O[C@H](CO)[C@@H](O)[C@H](O)[C@H]3O)[C@H](O)[C@H]2O)C=C1
- S-adenosyl-L-methionine (MNXM1363767; chebi:59789), C15H23N6O5S, charge 1, SMILES C[S+](CC[C@H]([NH3+])C(=O)[O-])C[C@H]1O[C@@H](N2C=NC3=C2N=CN=C3N)[C@H](O)[C@@H]1O
EC numbers: 2.1.1

The same reaction in each source database:
- MetaCyc RXN-21253: S-adenosyl-L-methionine + MFT-2 => MMFT-2 + S-adenosyl-L-homocysteine + H+
